Organism: Homo sapiens
Category: Drug Action

Compounds and other labels in the diagram:
Reboxetine

Pathway: Reboxetine Drug Metabolism Action Pathway (PW144363)